Regulator: Early macropinosomes
Type: phenotype
Organism: Homo sapiens
Identifier: SIGNOR-PH228

Targets:
- Early macropinosomes (phenotype) up-regulates Late macropinosomes (phenotype) (indirect). PMID 39000072